A KEGG module

## Reaction steps
1. Plastoquinol + Oxidized plastocyanin => Plastoquinone + Reduced plastocyanin. Plastoquinol + 2 Oxidized plastocyanin + 2 H+ <=> Plastoquinone + 2 Reduced plastocyanin + 4 H+ (R03817, EC 7.1.1.6); catalysed by cytochrome b6-f complex iron-sulfur subunit (petC, K02636). Genes: Arabidopsis PETC.

## Required orthologs, block by block
1. complex of cytochrome b6 (petB, K02635) + cytochrome b6-f complex subunit 4 (petD, K02637) + apocytochrome f (petA, K02634) + cytochrome b6-f complex iron-sulfur subunit (petC, K02636) + cytochrome b6-f complex subunit 6 (petL, K02642) + cytochrome b6-f complex subunit 7 (petM, K02643) + cytochrome b6-f complex subunit 8 (petN, K03689) + cytochrome b6-f complex subunit 5 (petG, K02640)

## Logical definition
K02635+K02637+K02634+K02636+K02642+K02643+K03689+K02640

This module is Cytochrome b6f complex.
KEGG module M00162
Type: Pathway module

## Pathways
- Photosynthesis (map00195)
- Metabolic pathways (map01100)
